Pcdha9 mouse PMID:29477871
GO-CAM causal activity model. Organism: Mus musculus.

Activities:
1. activity of Pcdha9 [direct assay: PMID 29477871]
   occurs in: stomach [PMID 29477871]
2. activity of Pcdha9 [direct assay: PMID 29477871]
   occurs in: intestine mucosa [PMID 29477871]
3. activity of Pcdha9 [sequence alignment: PMID 29477871]
   is causally upstream of or within cell population proliferation [sequence alignment: PMID 29477871]
4. activity of Pcdha9 [sequence alignment: PMID 29477871]
   is causally upstream of or within apoptotic process [sequence alignment: PMID 29477871]
5. activity of Pcdha9 [sequence alignment: PMID 29477871]
   is causally upstream of or within cell migration [sequence alignment: PMID 29477871]

Gene products: Pcdha9